# Hydrolysis: reactions of human microbiome metabolites

Source: MiMeDB, the Microbial Metabolites Database

## Reactions (main precursor => main product)
PC(18:3(6Z,9Z,12Z)/24:1(15Z)) => Nervonic acid; enzyme: Lipid droplet phospholipase 1; found in 1 microbe; source RHEA
PC(14:1(9Z)/22:1(13Z)) => Erucic acid; enzyme: Lipid droplet phospholipase 1; found in 1 microbe; source RHEA
PC(18:3(6Z,9Z,12Z)/22:1(13Z)) => Erucic acid; enzyme: Lipid droplet phospholipase 1; found in 1 microbe; source RHEA
PC(18:4(6Z,9Z,12Z,15Z)/22:1(13Z)) => Erucic acid; enzyme: Lipid droplet phospholipase 1; found in 1 microbe; source RHEA
PC(20:0/22:1(13Z)) => Erucic acid; enzyme: Lipid droplet phospholipase 1; found in 1 microbe; source RHEA
PC(20:1(11Z)/22:1(13Z)) => Erucic acid; enzyme: Lipid droplet phospholipase 1; found in 1 microbe; source RHEA
PC(20:3(5Z,8Z,11Z)/22:1(13Z)) => Erucic acid; enzyme: Lipid droplet phospholipase 1; found in 1 microbe; source RHEA
PC(20:3(8Z,11Z,14Z)/22:1(13Z)) => Erucic acid; enzyme: Lipid droplet phospholipase 1; found in 1 microbe; source RHEA
PC(20:0/20:4(8Z,11Z,14Z,17Z)) => Cis-8,11,14,17-Eicosatetraenoic acid; enzyme: Lipid droplet phospholipase 1; found in 1 microbe; source RHEA
PC(20:1(11Z)/20:4(8Z,11Z,14Z,17Z)) => Cis-8,11,14,17-Eicosatetraenoic acid; enzyme: Lipid droplet phospholipase 1; found in 1 microbe; source RHEA
PC(22:0/20:4(8Z,11Z,14Z,17Z)) => Cis-8,11,14,17-Eicosatetraenoic acid; enzyme: Lipid droplet phospholipase 1; found in 1 microbe; source RHEA
PC(20:0/18:4(6Z,9Z,12Z,15Z)) => Stearidonic acid; enzyme: Lipid droplet phospholipase 1; found in 1 microbe; source RHEA
PC(20:1(11Z)/18:4(6Z,9Z,12Z,15Z)) => Stearidonic acid; enzyme: Lipid droplet phospholipase 1; found in 1 microbe; source RHEA
PC(20:2(11Z,14Z)/18:4(6Z,9Z,12Z,15Z)) => Stearidonic acid; enzyme: Lipid droplet phospholipase 1; found in 1 microbe; source RHEA
PC(22:0/18:4(6Z,9Z,12Z,15Z)) => Stearidonic acid; enzyme: Lipid droplet phospholipase 1; found in 1 microbe; source RHEA
PC(22:1(13Z)/18:4(6Z,9Z,12Z,15Z)) => Stearidonic acid; enzyme: Lipid droplet phospholipase 1; found in 1 microbe; source RHEA
PC(24:0/18:4(6Z,9Z,12Z,15Z)) => Stearidonic acid; enzyme: Lipid droplet phospholipase 1; found in 1 microbe; source RHEA
PC(14:1(9Z)/22:5(4Z,7Z,10Z,13Z,16Z)) => (4Z,7Z,10Z,13Z,16Z)-Docosa-4,7,10,13,16-Pentaenoic Acid; enzyme: Lipid droplet phospholipase 1; found in 1 microbe; source RHEA
PC(14:1(11Z)/22:0) => Behenic acid; enzyme: Lipid droplet phospholipase 1; found in 1 microbe; source RHEA
PC(14:1(9Z)/22:0) => Behenic acid; enzyme: Lipid droplet phospholipase 1; found in 1 microbe; source RHEA
PC(18:3(6Z,9Z,12Z)/22:0) => Behenic acid; enzyme: Lipid droplet phospholipase 1; found in 1 microbe; source RHEA
PC(18:4(6Z,9Z,12Z,15Z)/22:0) => Behenic acid; enzyme: Lipid droplet phospholipase 1; found in 1 microbe; source RHEA
PC(20:1(11Z)/22:0) => Behenic acid; enzyme: Lipid droplet phospholipase 1; found in 1 microbe; source RHEA
PC(20:2(11Z,14Z)/22:0) => Behenic acid; enzyme: Lipid droplet phospholipase 1; found in 1 microbe; source RHEA
PC(24:0/18:1(11Z)) => LysoPC(24:0); enzyme: Lipid droplet phospholipase 1; found in 1 microbe; source RHEA
PC(20:3(8Z,11Z,14Z)/16:0) => 1-Dihomo-Linolenoylglycerophosphocholine (20:3, Delta 8, 11, 14), Lysopc A C20:3; enzyme: Lipid droplet phospholipase 1; found in 1 microbe; source RHEA
PC(20:3(8Z,11Z,14Z)/18:1(11Z)) => 1-Dihomo-Linolenoylglycerophosphocholine (20:3, Delta 8, 11, 14), Lysopc A C20:3; enzyme: Lipid droplet phospholipase 1; found in 1 microbe; source RHEA
PC(20:3(8Z,11Z,14Z)/20:2(11Z,14Z)) => 1-Dihomo-Linolenoylglycerophosphocholine (20:3, Delta 8, 11, 14), Lysopc A C20:3; enzyme: Lipid droplet phospholipase 1; found in 1 microbe; source RHEA
PC(20:2(11Z,14Z)/16:0) => 1-Eicosadienoylglycerophosphocholine (Delta 11,14); enzyme: Lipid droplet phospholipase 1; found in 1 microbe; source RHEA
PC(20:2(11Z,14Z)/18:1(11Z)) => 1-Eicosadienoylglycerophosphocholine (Delta 11,14); enzyme: Lipid droplet phospholipase 1; found in 1 microbe; source RHEA
PC(20:2(11Z,14Z)/20:2(11Z,14Z)) => 1-Eicosadienoylglycerophosphocholine (Delta 11,14); enzyme: Lipid droplet phospholipase 1; found in 1 microbe; source RHEA
PC(20:2(11Z,14Z)/20:3(5Z,8Z,11Z)) => 1-Eicosadienoylglycerophosphocholine (Delta 11,14); enzyme: Lipid droplet phospholipase 1; found in 1 microbe; source RHEA
PC(12:0/22:1(11Z)) => Cetoleic acid; enzyme: Lipid droplet phospholipase 1; found in 1 microbe; source RHEA
PC(14:1(11Z)/22:1(11Z)) => Cetoleic acid; enzyme: Lipid droplet phospholipase 1; found in 1 microbe; source RHEA
PC(14:1(9Z)/22:1(11Z)) => Cetoleic acid; enzyme: Lipid droplet phospholipase 1; found in 1 microbe; source RHEA
PC(18:3(6Z,9Z,12Z)/20:3(5Z,8Z,11Z)) => 5,8,11-Eicosatrienoic acid; enzyme: Lipid droplet phospholipase 1; found in 1 microbe, among them Saccharomyces cerevisiae; source RHEA
PC(20:0/20:3(5Z,8Z,11Z)) => 5,8,11-Eicosatrienoic acid; enzyme: Lipid droplet phospholipase 1; found in 1 microbe; source RHEA
PC(20:1(11Z)/20:3(5Z,8Z,11Z)) => 5,8,11-Eicosatrienoic acid; enzyme: Lipid droplet phospholipase 1; found in 1 microbe; source RHEA
PC(22:1(13Z)/20:3(5Z,8Z,11Z)) => 5,8,11-Eicosatrienoic acid; enzyme: Lipid droplet phospholipase 1; found in 1 microbe; source RHEA
PC(14:1(9Z)/20:3(5Z,8Z,11Z)) => 5,8,11-Eicosatrienoic acid; enzyme: Lipid droplet phospholipase 1; found in 1 microbe, among them Saccharomyces cerevisiae; source RHEA
PC(12:0/15:1(11Z)) => (11Z)-Pentadecenoic acid; enzyme: Lipid droplet phospholipase 1; found in 1 microbe; source RHEA
PC(14:1(11Z)/15:1(11Z)) => (11Z)-Pentadecenoic acid; enzyme: Lipid droplet phospholipase 1; found in 1 microbe; source RHEA
PC(14:1(9Z)/15:1(11Z)) => (11Z)-Pentadecenoic acid; enzyme: Lipid droplet phospholipase 1; found in 1 microbe; source RHEA
PC(15:0/15:1(11Z)) => (11Z)-Pentadecenoic acid; enzyme: Lipid droplet phospholipase 1; found in 1 microbe; source RHEA
PC(15:1(11Z)/15:1(11Z)) => (11Z)-Pentadecenoic acid; enzyme: Lipid droplet phospholipase 1; found in 1 microbe; source RHEA
PC(15:1(9Z)/15:1(11Z)) => (11Z)-Pentadecenoic acid; enzyme: Lipid droplet phospholipase 1; found in 1 microbe, among them Saccharomyces cerevisiae; source RHEA
PC(12:0/14:1(11Z)) => (11Z)-Tetradecenoic acid; enzyme: Lipid droplet phospholipase 1; found in 1 microbe; source RHEA
PC(14:1(9Z)/14:1(11Z)) => (11Z)-Tetradecenoic acid; enzyme: Lipid droplet phospholipase 1; found in 1 microbe, among them Saccharomyces cerevisiae; source RHEA
PC(14:1(9Z)/15:1(9Z)) => (9Z)-pentadec-9-enoic acid; enzyme: Lipid droplet phospholipase 1; found in 1 microbe; source RHEA
PC(15:0/15:1(9Z)) => (9Z)-pentadec-9-enoic acid; enzyme: Lipid droplet phospholipase 1; found in 1 microbe; source RHEA
PC(15:1(11Z)/15:1(9Z)) => (9Z)-pentadec-9-enoic acid; enzyme: Lipid droplet phospholipase 1; found in 1 microbe; source RHEA
PC(15:1(9Z)/15:1(9Z)) => (9Z)-pentadec-9-enoic acid; enzyme: Lipid droplet phospholipase 1; found in 1 microbe; source RHEA
PC(12:0/23:1(9Z)) => (9Z)-tricos-9-enoic acid; enzyme: Lipid droplet phospholipase 1; found in 1 microbe; source RHEA
PC(12:0/16:1(9Z)) => (9Z)-hexadecenoic acid; enzyme: Lipid droplet phospholipase 1; found in 1 microbe; source RHEA
PC(14:1(11Z)/16:1(9Z)) => (9Z)-hexadecenoic acid; enzyme: Lipid droplet phospholipase 1; found in 1 microbe, among them Saccharomyces cerevisiae; source RHEA
PC(14:1(9Z)/16:1(9Z)) => (9Z)-hexadecenoic acid; enzyme: Lipid droplet phospholipase 1; found in 1 microbe; source RHEA
PC(15:0/16:1(9Z)) => (9Z)-hexadecenoic acid; enzyme: Lipid droplet phospholipase 1; found in 1 microbe; source RHEA
PC(15:1(11Z)/16:1(9Z)) => (9Z)-hexadecenoic acid; enzyme: Lipid droplet phospholipase 1; found in 1 microbe, among them Saccharomyces cerevisiae; source RHEA
PC(15:1(9Z)/16:1(9Z)) => (9Z)-hexadecenoic acid; enzyme: Lipid droplet phospholipase 1; found in 1 microbe; source RHEA
PC(16:1(11Z)/16:1(9Z)) => (9Z)-hexadecenoic acid; enzyme: Lipid droplet phospholipase 1; found in 1 microbe; source RHEA
PC(12:0/18:1(9Z)) => (9Z)-octadecenoic acid; enzyme: Lipid droplet phospholipase 1; found in 1 microbe; source RHEA
PC(14:1(11Z)/18:1(9Z)) => (9Z)-octadecenoic acid; enzyme: Lipid droplet phospholipase 1; found in 1 microbe; source RHEA
PC(14:1(9Z)/18:1(9Z)) => (9Z)-octadecenoic acid; enzyme: Lipid droplet phospholipase 1; found in 1 microbe; source RHEA
PC(15:0/18:1(9Z)) => (9Z)-octadecenoic acid; enzyme: Lipid droplet phospholipase 1; found in 1 microbe; source RHEA
PC(15:1(11Z)/18:1(9Z)) => (9Z)-octadecenoic acid; enzyme: Lipid droplet phospholipase 1; found in 1 microbe; source RHEA
PC(15:1(9Z)/18:1(9Z)) => (9Z)-octadecenoic acid; enzyme: Lipid droplet phospholipase 1; found in 1 microbe; source RHEA
PC(16:1(11Z)/18:1(9Z)) => (9Z)-octadecenoic acid; enzyme: Lipid droplet phospholipase 1; found in 1 microbe; source RHEA
PC(18:4(6Z,9Z,12Z,15Z)/24:0) => tetracosanoic acid; enzyme: Lipid droplet phospholipase 1; found in 1 microbe; source RHEA
PC(18:3(6Z,9Z,12Z)/20:2(11Z,14Z)) => (11Z,14Z)-eicosadienoic acid; enzyme: Lipid droplet phospholipase 1; found in 1 microbe; source RHEA
PC(18:4(6Z,9Z,12Z,15Z)/20:2(11Z,14Z)) => (11Z,14Z)-eicosadienoic acid; enzyme: Lipid droplet phospholipase 1; found in 1 microbe; source RHEA
PC(20:0/20:2(11Z,14Z)) => (11Z,14Z)-eicosadienoic acid; enzyme: Lipid droplet phospholipase 1; found in 1 microbe; source RHEA
PC(20:1(11Z)/20:2(11Z,14Z)) => (11Z,14Z)-eicosadienoic acid; enzyme: Lipid droplet phospholipase 1; found in 1 microbe; source RHEA
PC(20:3(5Z,8Z,11Z)/20:2(11Z,14Z)) => (11Z,14Z)-eicosadienoic acid; enzyme: Lipid droplet phospholipase 1; found in 1 microbe; source RHEA
PC(22:0/20:2(11Z,14Z)) => (11Z,14Z)-eicosadienoic acid; enzyme: Lipid droplet phospholipase 1; found in 1 microbe; source RHEA
PC(22:2(13Z,16Z)/20:2(11Z,14Z)) => (11Z,14Z)-eicosadienoic acid; enzyme: Lipid droplet phospholipase 1; found in 1 microbe; source RHEA
PC(14:1(9Z)/20:2(11Z,14Z)) => (11Z,14Z)-eicosadienoic acid; enzyme: Lipid droplet phospholipase 1; found in 1 microbe; source RHEA
PC(15:0/18:2(9Z,12Z)) => (9Z,12Z)-octadecadienoic acid; enzyme: Lipid droplet phospholipase 1; found in 1 microbe; source RHEA
PC(12:0/16:0) => hexadecanoic acid; enzyme: Lipid droplet phospholipase 1; found in 1 microbe; source RHEA
PC(14:1(11Z)/16:0) => hexadecanoic acid; enzyme: Lipid droplet phospholipase 1; found in 1 microbe; source RHEA
PC(14:1(9Z)/16:0) => hexadecanoic acid; enzyme: Lipid droplet phospholipase 1; found in 1 microbe, among them Saccharomyces cerevisiae; source RHEA